soat2 (ZFIN:ZDB-GENE-061013-742)
Organism: Danio rerio
Type: Gene Ontology causal activity model

Annotated activities:
- soat2 has cholesterol O-acyltransferase activity [PMID 27936201]